Text mining of the figure suggests these Homo sapiens genes: TLR4, CD14, GAB1, LBP, GPI, MYD88, RELA, IL1B, TRAF3, IRF3, IL6

Caption: Model of Gαi1/3-mediated activation of TLR4 in response to LPS. (A) Distribution of CD14, TLR4, Gαi1, Gαi3, and Gab1 in rested macrophage. (B) LPS induces formation of a complex between CD14, Gαi1 and Gαi3. However, whether and how Gαi1 and Gαi3 combine to TLR4 is not clear. Subsequently, Gαi1 and Gαi3 interact with Gab1, which promotes its phosphorylation by an unknown kinase. Activated Gab1 interacts with regulatory subunit of PI3K (p85), which leads to the activation of the catalytic subunit of PI3K (p110). Active PI3K phosphorylates PIP2 (phosphatidylinositol 4,5-bisphosphate) to generate PIP3 (phosphatidylinositol 3,4,5-trisphosphate), which in turn interacts with the pleckstrin homology domain of Akt and PDK1, and PDK1 phosphorylates Akt on Thr308. When Akt is activated, it may phosphorylate IKKs, which further promotes NF-κB activation. Besides, Gαi1 and Gαi3 also involve in TLR4 endocytosis. We also propose that Gαi proteins may couple to the MAPK pathway. However, the exact mechanism merits further investigation.
Paper: Gαi1 and Gαi3 regulate macrophage polarization by forming a complex containing CD14 and Gab1. Xianjing Li, et al. Proc Natl Acad Sci U S A. 2015 Apr 14;112(15):4731-4736. PMC4403188, F6
Pathway figure: GAi1/3-mediated activation of TLR4 in response to LPS
